Fondaparinux Action Pathway (SMP0126442, PW128040)

Organism: Homo sapiens
Category: Drug Action

Description
Fondaparinux is an anticoagulant mainly used to treat venous thromboembolism, this is accomplished by inhibiting Factor X, stopping the formation of the prothrombinase complex which halts thrombus formation. By inhibiting Factor X the conversion of prothrombin to thrombin cannot occur which subsequently stops the conversion of fibrinogen to fibrin. Without fibrin, the meshwork to form a thrombus or blood clot is inhibited. It is further potentiated as fondaparinux activates antithrombin III that also inhibits coagulation factor X. It is administered via subcutaneous injection, it is not metabolized but rather excreted via the kidney function unchanged or altered. Caution should be taken as with any anticoagulant as there is a higher risk of bleeding and or hemorrhage. Avoiding herbs and supplements with anticoagulant and antiplatelet activity such as garlic, ginger, ginseng and ginkgo.

Proteins
Coagulation factor VII (F7, P08709); Tissue factor (F3, P13726); Coagulation factor IX (F9, P00740); Prothrombin (F2, P00734); Coagulation factor VIII (F8, P00451); Coagulation factor V (F5, P12259); Coagulation factor X (F10, P00742); Antithrombin-III (SERPINC1, P01008); Plasminogen (PLG, P00747)

Compounds and other labels in the diagram
Calcium; Fondaparinux sodium

References
PMID 16175516, PMID 11794149, PMID 12049858, PMID 6688357, PMID 2990550, PMID 14702039, PMID 2318848, PMID 3030813, PMID 14574404, PMID 6959130